Organism: Oryctolagus cuniculus
Source: PhosphoSitePlus kinase-substrate dataset
Notation: residue and position, then seven residues on each side, with modifiable residues in lower case

Substrates (1):
- MAP2K1 (mitogen-activated protein kinase kinase 1): S24 GSAVNGTsSAETNLE (in vitro, human kinase); S72 DDDFEKIsELGAGNG in Pkinase (in vitro, human kinase); S218 VSGQLIDsMANsFVG in Pkinase (in vitro, human kinase); S222 LIDsMANsFVGTRSY in Pkinase (in vitro, human kinase)

Kinase: KSR2 (kinase suppressor of ras 2)
